Reaction: O2 + 2-Oxohexanoate + Penicillin G <-> H2O + CO2 + Pentanoate + Phenylacetyl-7-aminodeacetoxy cephalosporanic acid (SABIO-RK)

Streptomyces clavuligerus: deacetoxycephalosporin-C synthase (EC 1.14.20.1), cefE (P18548). Source: The Kinetic Properties of Various R258 Mutants of Deacetoxycephalosporin C Synthase (PMID 12631288).
  - Penicillin G + 2-Oxohexanoate + O2 => CO2 + H2O + Phenylacetyl-7-aminodeacetoxy cephalosporanic acid + Pentanoate
  - Penicillin G + 2-Oxohexanoate + O2 => CO2 + Pentanoate + Phenylacetyl-7-aminodeacetoxy cephalosporanic acid + H2O
  - Penicillin G + 2-Oxohexanoate + O2 => H2O + CO2 + Pentanoate + Phenylacetyl-7-aminodeacetoxy cephalosporanic acid
  - 2-Oxohexanoate + O2 + Penicillin G => CO2 + Pentanoate + H2O + Phenylacetyl-7-aminodeacetoxy cephalosporanic acid
  - Penicillin G + O2 + 2-Oxohexanoate => Phenylacetyl-7-aminodeacetoxy cephalosporanic acid + H2O + Pentanoate + CO2
  values for mutant R258K, pH 7.5, 22.0 °C: Km(Penicillin G) 0.0047 M, kcat(Penicillin G) 0.001 s^-1, kcat/Km(Penicillin G) 2.1 M^-1 s^-1
  values for mutant R258H, pH 7.5, 22.0 °C: Km(Penicillin G) 0.003 M, kcat(Penicillin G) 0.013 s^-1, kcat/Km(Penicillin G) 4.3 M^-1 s^-1
  values for mutant R258Q, pH 7.5, 22.0 °C: Km(Penicillin G) 0.00079 M, kcat(Penicillin G) 0.01 s^-1, kcat/Km(Penicillin G) 13 M^-1 s^-1
  values for mutant R258A, pH 7.5, 22.0 °C: Km(Penicillin G) 0.00079 M, kcat(Penicillin G) 0.013 s^-1, kcat/Km(Penicillin G) 17 M^-1 s^-1
  values for mutant R258L, pH 7.5, 22.0 °C: Km(Penicillin G) 0.0017 M, kcat(Penicillin G) 0.019 s^-1, kcat/Km(Penicillin G) 11 M^-1 s^-1
  values for mutant R258F, pH 7.5, 22.0 °C: Km(Penicillin G) 0.0016 M, kcat(Penicillin G) 0.024 s^-1, kcat/Km(Penicillin G) 15 M^-1 s^-1